Reaction: alpha-maltopentaose = Maltotriosyltrehalose
Not balanced or not checked.

The same reaction in each source database:
- BiGG: Maltotriosyltrehalose = Maltopentaose

Names: Maltooligosyltrehalose synthase (maltopentaose)

Source identifiers: BiGG MOTS2
MetaNetX MNXR101712
